Operon: yihG
Organism: Escherichia coli K-12 MG1655
Source: RegulonDB 14.5
Location: 4045670-4046602, reverse strand
Promoter sequences: the transcription start is the capital letter

Genes in order:
1. yihG (b3862): 1-acylglycerol-3-phosphate O-acyltransferase YihG

Transcription units:
- yihG, from promoter yihGp (sigma38), start -50 from yihG, sequence attttttctaatgtggatagatatgaattatttttctccttaaggatcatccgttatttgGgtcgttttctgctaaaatct. Unrated evidence.
